BBIP1 (Homo sapiens): relations recorded in Comparative Toxicogenomics Database
This database curates links between chemicals and genes. Its gene-to-gene pairs are inferred by rule, often only because both genes are linked to the same chemical, so the cited papers may not show a direct effect.

BBIP1 has its expression controlled by INS [PMID 28628672]; NOG [PMID 27188386].
BBIP1 is affected by 2,3,7,8-tetrachlorodibenzodioxine [PMID 29704546]; 3-isobutyl-1-methyl-7H-xanthine [PMID 28628672]; CH-223191 [PMID 29704546]; Copper [PMID 20971185]; N-methyl-4-phenylpyridinium [PMID 24810058]; aflatoxin B1 [PMID 27153756]; aristolochic acid A [PMID 33212167]; benzo[a]pyrene diol epoxide I [PMID 20018196]; bisphenol A [PMID 28628672, 31601247]; bisphenol F [PMID 28628672]; cyclosporin A [PMID 21632981]; dexamethasone [PMID 28628672]; dorsomorphin [PMID 27188386]; entinostat [PMID 26272509, 27188386]; formaldehyde [PMID 23649840]; fulvestrant [PMID 31601247]; indometacin [PMID 28628672]; nickel atom [PMID 25583101]; paracetamol [PMID 21420995, 33387578]; sunitinib [PMID 31533062]; thimerosal [PMID 27188386]; trichostatin A [PMID 26272509, 27188386]; valproic acid [PMID 23179753, 24935251, 25979313, 26272509, 27188386, 28001369 and 1 more].